Olfr633 (MGI:MGI:3030467)
GO-CAM causal activity model. Organism: Mus musculus.

Annotated activities:
- Or51k2 acts causally upstream of or within sensory perception of smell [PMID 14611657]
- Or51k2 acts causally upstream of or within G protein-coupled receptor signaling pathway [PMID 14611657]
- Or51k2 has olfactory receptor activity [PMID 14611657]
Other statements:
- Or51k2 (located in membrane) [PMID 14611657]